# CCDC47
Organism: Homo sapiens
Identifier: Q96A33
Protein name: PAT complex subunit CCDC47

Regulation collected from pathway and interaction resources:
1. Binding partners, no direction known: RPL7A [HPRD, SPIKE; PMID 16169070, 17145710]; TOM1L1 [HPRD, SPIKE; PMID 16169070, 17145710]

Intercellular roles and location: intracellular, transmembrane